In Silico Functional Pathway Annotation of 86 Established Prostate Cancer Risk Variants
In Silico Functional Pathway Annotation of 86 Established Prostate Cancer Risk Variants. Lenora W. M. Loo, et al. PLoS One. 2015;10(2):e0117873. PMC4320069, F1

A total of 97 unique genes contained or flanking the 86 prostate cancer risk loci. Gene-gene interactions were identified using the Ingenuity Pathway Analysis software. The most significant functional network demonstrating connectivity between genes was identified as having a potential function in Organismal Development, Embryonic Development, and Organ Development. The representative gene products are listed and putative functions listed in the legend. Gene products shaded in gray represent genes originating from the gene list.

Possible Homo sapiens genes, matched automatically to the figure's text: KLK2, KLK3, FGFR2, KCNJ2, MAP2, MAP2K1, MLPH, SOX9, TBX5, SKIL, VGLL3, KLF4, NKX3-1, ZFP36L1, SP4, IRX2, KLF5
